quercetin 3,4'-O-diglucoside (cpd32409) in ModelSEED biochemistry

formula C27H28O17, charge -2, mass 626.524; SMILES O=c1c(O[C@@H]2O[C@H](CO)[C@@H](O)[C@H](O)[C@H]2O)c(-c2ccc(O[C@@H]3O[C@H](CO)[C@@H](O)[C@H](O)[C@H]3O)c(O)c2)oc2cc([O-])cc([O-])c12; InChIKey RPVIQWDFJPYNJM-DEFKTLOSSA-L

MetaCyc CPD-14753

Formed in:
- UDP-glucose + quercetin 4'-O-glucoside <=> UDP + H+ + quercetin 3,4'-O-diglucoside (rxn43496)
- UDP-glucose + glucosyl 3-quercetin <=> UDP + H+ + quercetin 3,4'-O-diglucoside (rxn43970)
Consumed in:
- H2O + quercetin 3,4'-O-diglucoside <=> D-Glucose + quercetin 4'-O-glucoside (rxn42448)